SynGO synapse annotation of Kcnd2
GO-CAM causal activity model. Organism: Mus musculus.
Rationale: Fig.6: "Electron micrographs showing that Kv4.2 is differentially expressed at putative inhibitory and excitatory synapses in mouse primary visual cortex" - "A, Extrasynaptic localization of Kv4.2 immunoperoxidase labeling (arrows) at an asymmetric synapse onto a thin dendrite (D)" - "D, Extrasynaptic localization of Kv4.2 (arrows) at an asymmetric synapse onto GABA immunogold (black dots)-labeled dendrite. E, Synaptic localization of Kv4.2 at a symmetric synapse (AT2) onto a pyramidal cell soma (P). Notice that Kv4.2 is contained in the postsynaptic membrane associated with the synaptic cleft, " Fig.8: "Electron micrographs showing differential localization of Kv4.2 and Kv4.3 at GABAergic and non-GABAergic synapses in mouse primary visual cortex. A, Kv4.2 immunoperoxidase (arrows and arrowheads) expression in a GABA immunogold (black dots)-labeled section. Notice that Kv4.2 (arrows) is expressed in the spine (Sp) membrane but is excluded from the asymmetric synapse formed by a non-GABAergic Gray type 1 axon terminal (AT1). In contrast, Kv4.2 is expressed at a symmetric synapse formed by GABA immunogold-labeled Gray type 2 axon terminal. B, C, Postsynaptic localization of Kv4.3 immunoperoxidase labeling (arrows) at symmetric synapses formed by GABAergic (black dots) Gray type 2 axon terminals onto dendrite (D) and perikaryon (P). " Note: - Depending on the synapse KCND2 / Kv4.2 is present in the extrasynaptic or synaptic plasma membrane. - Based on the known transmembrane topology of the protein, the "integral component of ... membrane" term was chosen.. Experimental description: "Mice were anesthetized and perfused as described for light microscopic experiments ... "

Annotated activities:
1. activity of Kcnd2 [electron microscopy, immunodetection assay: PMID 17122053]
   occurs in: postsynaptic membrane (part of glutamatergic synapse (part of cerebral cortex)) [PMID 17122053]

Gene products: Kcnd2